PLSCR1 (phospholipid scramblase 1)
Signalling relations curated in SPIKE. Organism: Homo sapiens.

- Upstream: SRC activates (+) PLSCR1 by phosphorylation [Nanjundan 2003, PMID 12871937]
- Upstream: ABL1 regulates (effect not stated) PLSCR1 by phosphorylation [Colicelli 2010, PMID 20841568] [Sun 2001, PMID 11390389]
- Interacts with: SPG7 (IP) [PMID 16713569]; TRAF4 (IP) [PMID 16713569]; GNAI2 (IP) [PMID 16189514, 16713569]; SHC1 [PMID 12871937]; SLPI (IP) [PMID 16713569]; PHLDA1 (IP) [PMID 16189514, 16713569]; CNTFR (IP) [PMID 16189514, 16713569]; SPRY2 (IP) [PMID 16713569]; HLX (IP) [PMID 16713569]; HSPG2 (IP) [PMID 16713569]; ANAPC11 (IP) [PMID 16713569]; NTN4 (IP) [PMID 16189514, 16713569]; ZNF764 (Y2H) [PMID 16189514, 17145710]; EWSR1 (IP) [PMID 16189514, 16713569]; ATG12 (IP) [PMID 16189514, 16713569]; ZNF581 (IP) [PMID 16189514, 16713569]; NEU4 (IP) [PMID 16189514, 16713569]; FABP3 (IP) [PMID 16713569]; CRIM1 (IP) [PMID 16713569]; HOXA9 (IP) [PMID 16713569]; DEPP1 (IP) [PMID 16189514, 16713569]; RASD1 (IP) [PMID 16189514, 16713569]; CRY1 (IP) [PMID 16189514, 16713569]; DAZAP2 (IP) [PMID 16189514, 16713569]; KRTAP4-12 (IP) [PMID 16189514, 16713569]
- Interacts with: HEY2 (IP) [PMID 16189514, 16713569]; TFG (IP) [PMID 16189514, 16713569]; FBXL18 (IP) [PMID 16189514, 16713569]; DLK2 (IP) [PMID 16189514, 16713569]; YIPF3 (Y2H) [PMID 16189514, 17145710]; CTBP1-DT (Y2H) [PMID 16189514]; ACVR2A (IP) [PMID 16713569]; SMCP (Y2H) [PMID 17145710]; C1QBP (IP) [PMID 16713569]; OGDH (IP) [PMID 16189514, 16713569]; ASCC1 (IP) [PMID 16713569]; VASP (IP) [PMID 16189514, 16713569]; SLC35A2 (IP) [PMID 16713569]; EXD3 (Y2H) [PMID 16189514]; SF1 (IP) [PMID 16189514, 16713569]; VSIR (Y2H) [PMID 16189514, 17145710]; KPNA4 (IP) [PMID 16713569]; ZBTB16 (IP) [PMID 16189514, 16713569]; HOXB6 (IP) [PMID 16189514, 16713569]; EGFR (IP) [PMID 12009895, 16713569]; CCDC33 (Y2H) [PMID 16189514, 17145710]; HOXA1 (IP) [PMID 16189514, 16713569]; PAX6 (IP) [PMID 16713569]; ATN1 (IP) [PMID 16713569]; PGLS (IP) [PMID 16189514, 16713569]
- Interacts with: LASP1 (IP) [PMID 16189514, 16713569]; DHRS1 (IP) [PMID 16189514, 16713569]; PSMB4 (IP) [PMID 16713569]; CDC42EP1 (IP) [PMID 16189514, 16713569]; PLSCR3 (IP) [PMID 16189514, 16713569]; PLSCR4 (IP) [PMID 16189514, 16713569]; INTS11 (IP) [PMID 16189514, 16713569]; CRK (IP) [PMID 16189514, 16713569]; EFEMP2 (IP) [PMID 16189514, 16713569]; RERE (IP) [PMID 16713569]; ILF3 (IP) [PMID 16189514, 16713569]; GPRIN2 (IP) [PMID 16189514, 16713569]; IQCN (IP) [PMID 16189514, 16713569]; NOC4L (Y2H) [PMID 16189514, 17145710]; MED15 (IP) [PMID 16189514, 16713569]; ANXA11 (IP) [PMID 16189514, 16713569]; SLC25A6 (IP) [PMID 16189514, 16713569]; DTX2 (IP) [PMID 16189514, 16713569]; GLRX3 (IP) [PMID 16189514, 16713569]; NPDC1 (IP) [PMID 16189514, 16713569]; ADAMTSL4 (IP) [PMID 16189514, 16713569]; CPSF6 (IP) [PMID 16189514, 16713569]; IP6K2 (IP) [PMID 16189514, 16713569]; NECAP2 (Y2H) [PMID 16189514, 17145710]; ZNF638 (IP) [PMID 16189514, 16713569]